ACVRL1+ACVR2A
Organism: Homo sapiens

Ligands in cell-cell communication lists:
1. BMP10 (Bone morphogenetic protein 10): listed by CellChatDB v2, CellPhoneDB v5, ICELLNET v2; BMP10 signalling; secreted signaling; KEGG: hsa04350; Signaling by BMP; ligand-receptor; Cytokine: TGF; PMID 26893264, 25620979, 25136781, 17878607
2. GDF2 (Growth/differentiation factor 2): listed by CellChatDB v2, CellPhoneDB v5, ICELLNET v2; BMP10 signalling; secreted signaling; KEGG: hsa04350; Signaling by Growth differentiation factor; ligand-receptor; Cytokine: TGF; PMID 26893264, 25136781, 22710174, 27481709